Type: protein
Organism: Homo sapiens

Targets:
- [this protein] up-regulates the activity of EIF2S1 as a guanine nucleotide exchange factor. PMID 15054402
- [this protein] up-regulates the activity of EIF2S2 as a guanine nucleotide exchange factor. PMID 15054402
- [this protein] up-regulates the activity of EIF2S3 as a guanine nucleotide exchange factor. PMID 15054402
- [this protein] up-regulates the activity of Ternary_GTP_eIF2_tRNA_complex (complex) as a guanine nucleotide exchange factor. PMID 15054402

Regulator: EIF2B2
Identifier: P49770
Protein name: Translation initiation factor eIF2B subunit beta